WNT11
Organism: Homo sapiens
Identifier: O96014
Protein name: Protein Wnt-11

Regulation collected from pathway and interaction resources:
- GLI3 (Transcription activator GLI3) inhibits (majority of sources) or activates WNT11 [ACSN, Wang; PMID 11001584, 12435627, 15087129, 16054035, 16169709, 16396903, 16406505, 16413481, 16880536, 17000779, 19032343, 19114989, 19809516, 20107231, 20562908, 21234400, 9216996]
- ERG (Transcriptional regulator ERG) activates WNT11 [SPIKE; PMID 21242973]
- MUSK (Muscle, skeletal receptor tyrosine-protein kinase) activates WNT11 [SIGNOR; PMID 23151663]
- WIF1 (Wnt inhibitory factor 1) inhibits WNT11 [CellPhoneDB, NetPath, Wang; PMID 19755491]
- Signalling regulators without a cited paper, each inhibits WNT11: CER1, SFRP1, SFRP2, SFRP4, SFRP5 [CellPhoneDB, Wang]
- Signalling regulators without a cited paper, each activates WNT11: GLI1, GLI2, PORCN [Wang]
- ERG (Transcriptional regulator ERG) induces transcription of WNT11 [ExTRI, NTNU.Curated, Pavlidis2021, SIGNOR, TRRUST, DoRothEA confidence D; PMID 21242973, 23913826]
- CTNNB1 (Catenin beta-1) induces transcription of WNT11 [TFactS; PMID 15592430]
- hsa-miR-504-3p targets the mRNA of WNT11 [miRTarBase; PMID 33142356]
- Binding partners, no direction known: MDFI [HuRI, IntAct; PMID 25416956, 30886144, 32296183]

Intercellular roles and location: ecm, extracellular, intracellular, ligand, secreted
SIGNOR pathways: WNT Signaling
NetPath pathways: Wnt